L-valine Degradation (MetaCyc pathway class)

ModelSEED biochemistry holds 11 reactions in this class.

Broader classes: Proteinogenic Amino Acid Degradation; Amino Acid Degradation; Degradation/Utilization/Assimilation

Pathways whose reactions all fall in this class (2):
- L-valine degradation I (9 reactions)
- L-valine degradation II (3 reactions)